Reaction: ATP + a 2'-deoxyribonucleoside 5'-diphosphate = ADP + a 2'-deoxyribonucleoside 5'-triphosphate
Not balanced or not checked.
Compounds:
- ATP (MNXM3; chebi:30616), C10H12N5O13P3, charge -4, SMILES NC1=NC=NC2=C1N=CN2[C@@H]1O[C@H](COP(=O)([O-])OP(=O)([O-])OP(=O)([O-])[O-])[C@@H](O)[C@H]1O
- a 2'-deoxyribonucleoside 5'-diphosphate (MNXM732586; chebi:73316), C5H8O9P2*, charge -3, SMILES [*][C@H]1C[C@H](O)[C@@H](COP(=O)([O-])OP(=O)([O-])[O-])O1
- ADP (MNXM40333; chebi:456216), C10H12N5O10P2, charge -3, SMILES NC1=NC=NC2=C1N=CN2[C@@H]1O[C@H](COP(=O)([O-])OP(=O)([O-])[O-])[C@@H](O)[C@H]1O
- a 2'-deoxyribonucleoside 5'-triphosphate (MNXM96330; chebi:61560), C5H8O12P3*, charge -4, SMILES [*][C@H]1C[C@H](O)[C@@H](COP(=O)([O-])OP(=O)([O-])OP(=O)([O-])[O-])O1

The same reaction in each source database:
- Rhea: a 2'-deoxyribonucleoside 5'-diphosphate + ATP = a 2'-deoxyribonucleoside 5'-triphosphate + ADP

Names: nucleoside-diphosphate kinase
EC numbers: 2.7.4.6 (nucleoside-diphosphate kinase)
Source identifiers: Rhea 44640
MetaNetX MNXR168549
